Reaction: protein-N(pi)-phosphohistidine:D-glucosamine 6-phosphotransferase
KEGG reaction R02631

Equation:
Protein N(pi)-phospho-L-histidine + D-Glucosamine <=> Protein histidine + D-Glucosamine 6-phosphate

Compounds:
* D-Glucosamine (C00329, C6H13NO5)
* D-Glucosamine 6-phosphate (C00352, C6H14NO8P)
* Protein histidine (C00615, C7H8N4O2R2)
* Protein N(pi)-phospho-L-histidine (C04261, C7H9N4O5PR2)

Substrate-product pairs:
* D-Glucosamine / D-Glucosamine 6-phosphate (RC00017)
* Protein histidine / Protein N(pi)-phospho-L-histidine (RC03206)

Pathways:
* Amino sugar and nucleotide sugar metabolism (map00520)

Enzymes:
* (EC 2.7.1.-)

Orthologs:
* D-glucosamine PTS system EIICBA component (gamP, K02765)

Cross-references:
* RHEA: 37362
